# Siccanin (JAN/INN)
KEGG drug D01257
Also called: Siccanin (TN)

[Properties]
* Formula: C22H30O3
* Exact mass: 342.2195
* Mol weight: 342.47
* Source: Helminthosporium siccans

[Efficacy]
* Antifungal

[Classification]
* Risk category of Japanese OTC drugs > Second-class OTC drugs > Inorganic and organic chemicals > Siccanin

[Comment]
* natural product

[Cross-references]
* CAS: 22733-60-4
* PubChem: 7848320
* LigandBox: D01257
* NIKKAJI: J11.482K
